Organism: Homo sapiens
Source: CORUM
Cell line: central nervous system
Purification: coimmunoprecipitation
Reference: PMID 14592966

Subunits (4):
- KCNA2 (potassium voltage-gated channel subfamily A member 2): Potassium voltage-gated channel subfamily A member 2
- CNTNAP1 (contactin associated protein 1): Contactin-associated protein 1
- RTN4 (reticulon 4): Reticulon-4
- KCNA1 (potassium voltage-gated channel subfamily A member 1): Potassium voltage-gated channel subfamily A member 1

Complex: Nogo-potassium channel complex
Nogo-A is mainly localized at thegaps between Na+ and K+ channels along axons and its immunoreactivity is clearly located at sites where glialloops make contact with the axonal membrane surface inadult CNS. Nogo-A is a paranodal glial component.
Functions: monoatomic ion channel activity; monoatomic cation transport; central nervous system development; monoatomic cation transmembrane transporter activity; neurogenesis; generation of neurons
